Pathway figure: KEGG Apoptosis pathway with highlighted dysregulated mRNAs and miRNAs
Paper: Dysregulated genes and miRNAs in the apoptosis pathway in colorectal cancer patients. Martha L. Slattery, et al. Apoptosis. 2018;23(3):237-250. PMC5856858, Fig. 1
Possible Homo sapiens genes, matched automatically to the figure's text: SET, MCL1, FADD, PIR, TRAF2, DAXX, CAD, TRADD, IK, CASP7, ATF4, AIP, BID, HTRA2, ME1, BAD, HRK, TRD, CASP2
